Straboviridae fibritin
KEGG ortholog K26773
Symbol: wac

[Pathways]
  Virion - Bacteriophages T4 and T7 (map03259)

[Functional classification]
  KEGG Orthology (KO) > Brite Hierarchies > Viral protein families > Viral proteins
  Viral proteins > dsDNA viruses (phages) > Escherichia phage

[References]
  Prilipov AG et al. Nucleotide and deduced amino acid sequence of bacteriophage T4 gene wac. Nucleic Acids Res 16:10361 (1988) PMID:3194206
  Letarov A et al. gpwac of the T4-type bacteriophages: structure, function, and evolution of a segmented coiled-coil protein that controls viral infectivity. J Bacteriol 187:1055-66 (2005) doi:10.1128/JB.187.3.1055-1066.2005
